Drug: Isostearyl alcohol (USAN)
KEGG drug D04633
Also called: Witcohol 66 (TN)

Properties:
  Formula: C18H38O
  Exact mass: 270.2923
  Mol weight: 270.49

Efficacy:
  Pharmaceutic aid (emollient, solvent)

Cross-references:
  CAS: 27458-93-1
  PubChem: 47206476
  LigandBox: D04633
  NIKKAJI: J263.440F
